Organism: Staphylococcaceae
Source: RegPrecise 3
Regulator type: RNA regulatory element
Genomes: Staphylococcus aureus subsp. aureus N315 (1 genes); Staphylococcus epidermidis ATCC 12228 (1 genes); Staphylococcus haemolyticus JCSC1435 (1 genes); Staphylococcus saprophyticus subsp. saprophyticus ATCC 15305 (1 genes); Staphylococcus carnosus subsp. carnosus TM300 (1 genes); Macrococcus caseolyticus JCSC5402 (1 genes); Staphylococcus capitis SK14 (2 genes)

Regulated gene orthologs, most conserved first:
- tyrS (Tyrosyl-tRNA synthetase (EC 6.1.1.1)): 7 of 7 genomes (SA1550, SE1406, SH1192, SSP1034, Sca_1335, MCCL_1406, STACA0001_0623)

Regulog: T-box(Tyr) - Staphylococcaceae
Biological process: Amino acid metabolism
Effector: Tyr-tRNA
Regulator family: RF00230
